LIN2-LIN7-SAP97-MINT1 complex
Homo sapiens, CORUM

Functions: morphogenesis of an epithelium; protein targeting; intracellular protein transport; axis specification; protein transport; epithelial cell differentiation; anisotropic cell growth
Cell line: HEK 293 cells , MDCK cells, epithelium
Purification: coimmunoprecipitation
Reference: PMID 11865057

Subunits (4):
- DLG1 (discs large MAGUK scaffold protein 1): Disks large homolog 1
- CASK (calcium/calmodulin dependent serine protein kinase): Peripheral plasma membrane protein CASK
- APBA1 (amyloid beta precursor protein binding family A member 1): Amyloid-beta A4 precursor protein-binding family A member 1
- LIN7A (lin-7 cell polarity scaffold A): Protein lin-7 homolog A
